Pathway: malonyl-CoA biosynthesis
Organism: Streptococcus equi subsp. equi (strain 4047)

Class: Lipid metabolism

Sub-pathway: malonyl-CoA from acetyl-CoA
Step 1 of 1: Acetyl-coenzyme A carboxylase carboxyl transferase subunit alpha, gene accA (SEQ_0488), UniProt C0M857, EC 2.1.3.15
  N(6)-carboxybiotinyl-L-lysyl-[protein] + acetyl-CoA = N(6)-biotinyl-L-lysyl-[protein] + malonyl-CoA [RHEA:54728]
  Location: Cytoplasm
  Function: Component of the acetyl coenzyme A carboxylase (ACC) complex. First, biotin carboxylase catalyzes the carboxylation of biotin on its carrier protein (BCCP) and then the CO(2) group is transferred by the carboxyltransferase to acetyl-CoA to form malonyl-CoA.
  Evidence for the pathway: by sequence model
Step 1 of 1: Acetyl-coenzyme A carboxylase carboxyl transferase subunit beta, gene accD (SEQ_0487), UniProt C0M856, EC 2.1.3.15
  N(6)-carboxybiotinyl-L-lysyl-[protein] + acetyl-CoA = N(6)-biotinyl-L-lysyl-[protein] + malonyl-CoA [RHEA:54728]
  Cofactors: Zn(2+)
  Location: Cytoplasm
  Function: Component of the acetyl coenzyme A carboxylase (ACC) complex. Biotin carboxylase (BC) catalyzes the carboxylation of biotin on its carrier protein (BCCP) and then the CO(2) group is transferred by the transcarboxylase to acetyl-CoA to form malonyl-CoA.
  Evidence for the pathway: by sequence model
